3-Keto-4-methylzymosterol (cpd14552) in ModelSEED biochemistry

formula C28H44O, charge 0, mass 396.0; SMILES CC(C)=CCC[C@@H](C)[C@H]1CC[C@H]2C3=C(CC[C@]12C)[C@@]1(C)CCC(=O)[C@@H](C)[C@@H]1CC3; InChIKey DBPZYKHQDWKORQ-SINUOACOSA-N

Synonyms: (4alpha,5alpha)-4-methylcholesta-8,24-dien-3-one; 3-dehydro-4-methylzymosterol; 3-dehydro-4alpha-methylzymosterol; 3-keto-4alpha-methyl-zymosterol; 3-keto-4alpha-methylzymosterol; 4alpha-methyl-5alpha-cholesta-8,24-dien-3-one

KEGG C15816; MetaCyc CPD-4578; ChEBI 136486; BiGG 4mzym_int2

Formed in:
- NADP + 4alpha-Methylzymosterol-4-carboxylate <=> NADPH + CO2 + 3-Keto-4-methylzymosterol (rxn07325, EC 1.1.1.170)
- NADPH + 4-methylzymosterol => NADP + 3 H+ + 3-Keto-4-methylzymosterol (rxn07326, EC 1.1.1.270)
- 4alpha-Methylzymosterol-4-carboxylate + NAD-P-OR-NOP <=> CO2 + 3-Keto-4-methylzymosterol + NADH-P-OR-NOP (rxn26926, EC 1.1.1.170)
- NAD + 4alpha-Methylzymosterol-4-carboxylate <=> NADH + CO2 + 3-Keto-4-methylzymosterol (rxn26927, EC 1.1.1.170)
- 4alpha-Methylzymosterol-4-carboxylate => CO2 + H+ + 3-Keto-4-methylzymosterol (rxn28841)
- NADPH + O2 + H+ + 4-methylzymosterol => 2 H2O + NADP + 3-Keto-4-methylzymosterol (rxn34586)
- NAD + 4beta-carboxy-4alpha-methyl-5alpha-cholesta-8,24-dien-3beta-ol <=> NADH + CO2 + 3-Keto-4-methylzymosterol (rxn54797)
- NADP + 4beta-carboxy-4alpha-methyl-5alpha-cholesta-8,24-dien-3beta-ol <=> NADPH + CO2 + 3-Keto-4-methylzymosterol (rxn54798)
- NAD-P-OR-NOP + 4beta-carboxy-4alpha-methyl-5alpha-cholesta-8,24-dien-3beta-ol <=> CO2 + 3-Keto-4-methylzymosterol + NADH-P-OR-NOP (rxn59507)
Consumed in:
- NADPH + H+ + 3-Keto-4-methylzymosterol <=> NADP + 4-methylzymosterol (rxn14019, EC 1.1.1.270)
- 3-Keto-4-methylzymosterol + Donor-H2 <=> 4-methylzymosterol + Acceptor (rxn26741, EC 1.1.1.270)